RARA: pathway-derived functional interactions
Reactome functional interaction network. Organism: Homo sapiens.

- RARA acts on [activation, expression control, inhibition, same complex, same reaction, shared input] EP300.
- RARA acts on [expression control, same complex, shared input] CRABP2, NCOA1, NCOA2, NCOA3, NCOR1.
- RARA acts on [expression control, same reaction] PML.
- RARA acts on [expression control] ABCB1, AKR1B1, AMH, AREG, CDKN1A, CETP, CXCL8, ETS1, GADD45A, GADD45B, GATD3, HES1, HNF1B, HOXD4, KLF5, KRT19, MIF, MUC1, MUC5AC, MYH6, NEDD9, NKX2-1, PCK1, PLAAT4, PLAU, PNRC1, POU1F1, POU5F1, PTHLH, RARB, RPE65, S100A8, S100A9, SCD, SERPINF1, SFTPB, SLC10A2, SMPD1, STAT3, TGFB1, TGFB2, TGM1, TMSB10, UGT1A10, VEGFA.
- RARA acts on and is acted on by [activation] AKT1.
- RARA acts on and is acted on by [expression control] AR, STAT5B.
- RARA acts on and is inhibited (-) by [activation, inhibition] EGR2, HELLS, HOXB3, KLF16, MYCN, RBP1, SMAD3, SMAD4.
- RARA is acted on by [activation, same complex, shared input] CCNH, MAPK8.
- RARA is acted on by [activation] CDK7, HOXA1, MAPK1, MAPK14, MAPK3, MNAT1, PRKACA, PRKCA, PRKCG.
- RARA is acted on by [catalysis, same complex, shared input] ASH2L, DPY30, KDM6A, KMT2C, KMT2D, NCOA6, PAGR1, PAXIP1, RBBP5, WDR5.
- RARA is acted on by [catalysis, shared input] SUMO2, UBE2I.
- RARA is acted on by [expression control] EBF1, ESR1, ESR2, NFKB1, NR3C1, RAD21, TFAP2C, WT1.
- RARA is functionally linked, without direction, to [expression control, inhibition] SP1.
- RARA is functionally linked, without direction, to [same complex, same reaction, shared input] POLR2A, POLR2B, POLR2C, POLR2D, POLR2E, POLR2F, POLR2G, POLR2H, POLR2I, POLR2J, POLR2K, POLR2L.
- RARA is functionally linked, without direction, to [same complex, same reaction] H3-3A, H3C1, H3C15, H4C1.
- RARA is functionally linked, without direction, to [same complex, shared input] CREBBP, HDAC1, HDAC3, KAT2B, MED1, NCOR2, NRIP1, PAX6, RXRA, RXRB, RXRG, VDR.
- RARA is functionally linked, without direction, to [same complex] AJUBA, CTCF, EED, EZH2, PCGF2, RBBP4, RBBP7, SUZ12, THRA, THRB, YY1.
- RARA is functionally linked, without direction, to [same reaction, shared input] HOXB1, MEIS1, PBX1, PKNOX1.
- RARA is functionally linked, without direction, to [same reaction] CEBPA, CNOT6, CNOT9, MYF5, MYF6, MYOD1, MYOG, PIAS2, SPI1, TCF3, ZNF335.